Type: synthetic organic

Targets:
- P2Y6 receptor [P2RY6] (antagonist; pIC50 5.5; human; PMID 39195256)
- P2Y6 receptor [P2ry6] (antagonist; pIC50 4.8; mouse; PMID 39195256)

Ligand: MRS4841